Curated chemical-gene interactions, Comparative Toxicogenomics Database
Organism: Mus musculus

Interactions in context:
- the compound inhibits the reaction [Cisplatin results in increased cleavage of CASP3 protein] (PMID 32567747)
- the compound inhibits the reaction [Cisplatin results in increased expression of DDIT3 mRNA] (PMID 32567747)
- the compound inhibits the reaction [Cisplatin results in increased expression of HSPA5 mRNA] (PMID 32567747)
- the compound inhibits the reaction [Cuprizone results in increased expression of JAK2 protein modified form] (PMID 29864483)
- the compound inhibits the reaction [Cuprizone results in decreased expression of MBP mRNA] (PMID 29864483)
- the compound inhibits the reaction [Cuprizone results in decreased expression of OLIG2 mRNA] (PMID 29864483)
- the compound inhibits the reaction [Cuprizone results in decreased expression of PLP1 mRNA] (PMID 29864483)
- the compound inhibits the reaction [Cisplatin results in decreased expression of PPARGC1A protein] (PMID 32567747)
- the compound inhibits the reaction [Cuprizone results in increased expression of RELA protein] (PMID 29864483)
- the compound inhibits the reaction [Cuprizone results in decreased expression of SIRT1 mRNA] (PMID 29864483)
- the compound inhibits the reaction [Cuprizone results in increased expression of STAT3 protein modified form] (PMID 29864483)
- the compound inhibits the reaction [Cuprizone results in increased expression of TNF protein] (PMID 29864483)

Effects on cell and tissue processes:
- the compound inhibits the reaction [[Cuprizone results in increased negative regulation of peptidyl-threonine phosphorylation] which results in decreased AMP-activated protein kinase activity], in Brain (PMID 29864483)
- the compound inhibits the reaction [Cuprizone results in decreased central nervous system myelin maintenance], in Corpus Callosum (PMID 29864483)
- the compound inhibits the reaction [[Cisplatin affects glutathione metabolic process] which results in decreased abundance of Glutathione], in Hippocampus (PMID 32567747)
- the compound inhibits the reaction [Cuprizone results in increased glutathione metabolic process], in Brain (PMID 29864483)
- the compound inhibits the reaction [[Cuprizone results in increased glutathione metabolic process] which results in decreased abundance of Glutathione], in Brain (PMID 29864483)
- the compound inhibits the reaction [[Cisplatin affects lipid catabolic process] which results in increased abundance of Malondialdehyde], in Hippocampus (PMID 32567747)
- the compound inhibits the reaction [Cuprizone results in increased lipid oxidation], in Brain (PMID 29864483)
- the compound inhibits the reaction [[Cuprizone results in increased lipid oxidation] which results in increased abundance of Thiobarbituric Acid Reactive Substances], in Brain (PMID 29864483)
- the compound inhibits the reaction [Cisplatin results in decreased memory] (PMID 32567747)
- the compound inhibits the reaction [Cuprizone results in increased negative regulation of peptidyl-threonine phosphorylation], in Brain (PMID 29864483)
- the compound inhibits the reaction [Cisplatin results in decreased superoxide dismutase activity], in Hippocampus (PMID 32567747)

Compound: Linagliptin (MeSH D000069476)
